Candidate Homo sapiens genes, from OCR of the figure and alias matching: EPCAM, BCL2, MYCN, EZH2, CDK4, UCHL1, CEACAM5, RET, STMN1, DLK1, EGFR, MTOR, RICTOR

Caption: Сomplex interplay between cell cycle-related genes and their influence on various signaling pathways in NETs. EPCAM, BCL2, STMN1, and MYCN influence pathways involved in epithelial-to-mesenchymal transition (EMT) [[235], [236], [237]], with MYCN exerting a particular influence on the Wnt/β-catenin pathway [238]. Additionally, MYCN influences the MYCN-PARP-DNA damage response (DDR) pathway and the p-53 signaling pathway [239]. EZH2 and UCHL1 also interact with the p53 signaling pathway [240,241]. BCL2 further influences the IL-6/JAK/STAT3 signaling pathway [235]. CDK4 and UCHL1 modulate the CDK4/6-pRB-E2F pathway [241], with CDK4 acting as an inhibitor [242]. STMN1 enhances the PI3K/AKT/mTOR pathway [243], while EGFR, RET, RICTOR, and UCHL1 exert distinct, yet undefined, effects on this pathway [241,[244], [245], [246], [247]]. RET additionally influences the MAPK/ERK and c-Jun-NH2-kinase (JNK) pathways [244]. DLK1 and EGFR impact the PI3K/AKT/mTOR and MAPK/ERK pathways [245,248], with DLK1 acting as an inhibitor of both [249,250]. СEACAM5 enhances the MAPK/ERK pathway [251]. The green color represents activation of the pathway, the red color represents inhibition of the pathway, the white color indicates genes with insufficient information for precise evaluation as enhancers or inhibitors, and the gray color indicates signaling pathways
Paper: The role of cell cycle-related genes in the tumorigenesis of adrenal and thyroid neuroendocrine tumors. Ekaterina Filipovich, et al. Heliyon. 2025 Jan 15;11(1). PMC11742855, F4
Pathway figure: Сomplex interplay between cell cycle-related genes and their influence on various signaling pathways in NETs
